Pathway figure: Targeting M1/M2 Macrophage Polarization with plant metabolites in the Treatment of RA
Paper: Modulating M1/M2 macrophage polarization with plant metabolites: a therapeutic strategy for rheumatoid arthritis. Yuanyuan Yang, et al. Front Pharmacol. 2025;16(NA). PMC12575333, F3

Caption: Targeting M1/M2 Macrophage Polarization with plant metabolites in the Treatment of RA. Abbreviations: Plant metabolites maintain the balance between M1 and M2 macrophages by inhibiting core pro-inflammatory pathways to reduce M1 polarization, activating core anti-inflammatory/antioxidant pathways to promote M2 polarization, regulating metabolic reprogramming, and modulating epigenetic modifications, ultimately improving synovial inflammation in RA
